The primary epidermal growth factor receptor (EGFR) signaling pathway
Pharmacogenomics of EGFR-targeted therapies in non–small cell lung cancer: EGFR and beyond. Christopher Delaney, et al. Chin J Cancer. 2015;34:7. PMC4593375, F1

Schematic representation of the primary epidermal growth factor receptor (EGFR) signaling pathway. During normal EGFR signaling, receptor activation is dependent on ligand-mediated receptor dimerization. Once the subunits dimerize, a series of phosphorylation events serve to enhance EGFR kinase activity to stimulate the activation of downstream targets. Downstream signals are propagated by EGFR through three central pathways via both the direct phosphorylation of downstream targets (the JAK/STAT pathway) and the membrane recruitment of key adaptor proteins (the PI3K/AKT and MAPK pathways) to promote cell survival and proliferation. The EGFR signaling through a conserved core of three downstream signaling pathways demonstrates how the activation of this pathway via parallel RTKs, such as HER2, HER3, and MET, can circumvent the inhibitory effects of cetuximab and erlotinib on EGFR. EGFR, epidermal growth factor receptor; JAK/STAT, Janus activated kinase/signal transducer and activator of transcription; PI3K/AKT, phosphoinositide 3-kinase/protein kinase B; MAPK, mitogen-activated protein kinase; HER2, human epidermal growth factor receptor 2; HER3, human epidermal growth factor receptor 3; MET, hepatocyte growth factor receptor; SOS, son of sevenless; GRB2, growth factor receptor-bound protein 2; RAS, rat sarcoma family of proteins; RAF, rapidly accelerated fibrosarcoma; MEK, MAPK kinase; PTEN, phosphatase and tensin homolog; mTOR, mammalian target of rapamycin; FOXO, forkhead box proteins; NF-κB, nuclear factor-kappa B.

Possible Homo sapiens genes, matched automatically to the figure's text: EGFR, GRB2, PTEN, MTOR
